RHEA:79847: L-tyrosyl-tRNA(Tyr) + L-arginyl-tRNA(Arg) = cyclo(L-arginyl-L-tyrosyl) + tRNA(Tyr) + tRNA(Arg) + H(+)

Left side:
- L-tyrosyl-tRNA(Tyr): GENERIC:9706; reactive part 3'-(L-tyrosyl)adenylyl group (CHEBI:78536)
- L-arginyl-tRNA(Arg): GENERIC:9673; reactive part 3'-(L-arginyl)adenylyl group (CHEBI:78513)
Right side:
- cyclo(L-arginyl-L-tyrosyl) [cyclo(L-arginyl-L-tyrosyl)(+1)]: CHEBI:230543; formula C15H22N5O3, charge 1; SMILES NC(=[NH2+])NCCC[C@@H]1NC(=O)[C@H](Cc2ccc(O)cc2)NC1=O
- tRNA(Tyr): GENERIC:9707; reactive part AMP 3'-end residue (CHEBI:78442)
- tRNA(Arg): GENERIC:9658; reactive part AMP 3'-end residue (CHEBI:78442)
- H(+) [hydron]: CHEBI:15378; formula H, charge 1; SMILES [H+]
Reaction SMILES (left to right): *P(=O)([O-])OC[C@H]1O[C@@H](N2C=NC3=C2N=CN=C3N)[C@H](O)[C@@H]1OC(=O)[C@@H](N)CC1=CC=C(O)C=C1.*P(=O)([O-])OC[C@H]1O[C@@H](N2C=NC3=C2N=CN=C3N)[C@H](O)[C@@H]1OC(=O)[C@@H]([NH3+])CCCNC(N)=[NH2+]>>NC(=[NH2+])NCCC[C@@H]1NC(=O)[C@H](CC2=CC=C(O)C=C2)NC1=O.*P(=O)([O-])OC[C@H]1O[C@@H](N2C=NC3=C(N)N=CN=C32)[C@H](O)[C@@H]1O.*P(=O)([O-])OC[C@H]1O[C@@H](N2C=NC3=C(N)N=CN=C32)[C@H](O)[C@@H]1O.[H+]
Status: approved, chemically balanced.

Enzymes curated in Swiss-Prot (1 proteins, 1 organisms):
- Aspergillus thermomutatus (Neosartorya pseudofischeri): ankA, Arginine-containing cyclodipeptide synthase ankA (A0A397HK51; physiological direction left-to-right; experimental; PMID:36702957)

Literature: PMID:36702957
